MNXR168462: reaction in the MetaNetX namespace

Reaction: hexadecanoyl-CoA + tetradecan-1-ol = tetradecanyl hexadecanoate + CoA
Mass and charge balanced.
Compounds:
- hexadecanoyl-CoA (MNXM1106160; chebi:57379), C37H62N7O17P3S, charge -4, SMILES CCCCCCCCCCCCCCCC(=O)SCCNC(=O)CCNC(=O)[C@H](O)C(C)(C)COP(=O)([O-])OP(=O)([O-])OC[C@H]1O[C@@H](N2C=NC3=C2N=CN=C3N)[C@H](O)[C@@H]1OP(=O)([O-])[O-]
- tetradecan-1-ol (MNXM33011; chebi:77417), C14H30O, charge 0, SMILES CCCCCCCCCCCCCCO
- tetradecanyl hexadecanoate (MNXM28600; chebi:84064), C30H60O2, charge 0, SMILES CCCCCCCCCCCCCCCC(=O)OCCCCCCCCCCCCCC
- CoA (MNXM727276; chebi:57287), C21H32N7O16P3S, charge -4, SMILES CC(C)(COP(=O)([O-])OP(=O)([O-])OC[C@H]1O[C@@H](N2C=NC3=C2N=CN=C3N)[C@H](O)[C@@H]1OP(=O)([O-])[O-])[C@@H](O)C(=O)NCCC(=O)NCCS

The same reaction in each source database:
- Rhea 44124: tetradecan-1-ol + hexadecanoyl-CoA = tetradecyl hexadecanoate + CoA
